PPP2R2A (protein phosphatase 2, regulatory subunit B, alpha)
Signalling relations curated in SPIKE. Organism: Homo sapiens.

Member of: PPP2 (family); PP2A-R (family)
Upstream: MIR222 inhibits (-) PPP2R2A. Luciferase activity assay [Wong 2010, PMID 20103675]
Upstream: MIR31 inhibits (-) PPP2R2A. Real-Time RT-PCR [Liu 2010, PMID 20237410]
Upstream: TGFBR1 activates (+) PPP2R2A by phosphorylation [Griswold-Prenner 1998, PMID 9774674]
Interacts with: NDRG1 (Y2H) [PMID 17145710]; TCEAL1 (IP) [PMID 17353931]; TP53 (IP) [PMID 17245430]; TGFBR1 [PMID 9774674]; PPP2R1A (IP) [PMID 17245430]; SIK2 (Y2H) [PMID 17145710]; FAM107A (Y2H) [PMID 17145710, 17353931]